PPIH: pathway-derived functional interactions
Reactome functional interaction network. Organism: Homo sapiens.

PPIH acts on [catalysis, shared input] ACIN1, BUD13, MFAP1, PNN, PQBP1, PRPF38A, RBMX2, RNPS1, SAP18, SNIP1, UBL5, WBP11, WBP4, ZMAT2.
PPIH is functionally linked, without direction, to [same complex, shared input] ALYREF, CDC40, CHERP, DDX39B, DDX42, DDX46, DDX5, DHX15, DHX9, FUS, GTF2F1, GTF2F2, HNRNPA1, HNRNPA2B1, HNRNPA3, HNRNPC, HNRNPD, HNRNPF, HNRNPH1, HNRNPH2, HNRNPK, HNRNPL, HNRNPM, HNRNPR, HNRNPU, IK, MTREX, NCBP1, NCBP2, PCBP1, PCBP2, PHF5A, POLR2A, POLR2B, POLR2C, POLR2D, POLR2E, POLR2F, POLR2G, POLR2H, POLR2I, POLR2J, POLR2K, POLR2L, PRP4K, PRPF40A, PTBP1, PUF60, RBM10, RBM17, RBM25, RBM39, RBM5, RBMX, SF3A1, SF3A2, SF3A3, SF3B1, SF3B2, SF3B3, SF3B4, SF3B5, SF3B6, SMNDC1, SMU1, SNRNP70, SNRPA, SNRPA1, SNRPB, SNRPB2, SNRPC, SNRPD1, SNRPD2, SNRPD3, SNRPE, SNRPF, SNRPG, SNRPN, SRRM1, SRRM2, SRRT, SRSF1, SRSF10, SRSF11, SRSF12, SRSF2, SRSF3, SRSF4, SRSF5, SRSF6, SRSF7, SRSF8, SRSF9, TCERG1, TRA2B, U2AF1, U2AF1L4, U2AF2, U2SURP, YBX1.
PPIH is functionally linked, without direction, to [same complex] DDX23, EFTUD2, LSM2, LSM3, LSM4, LSM5, LSM6, LSM7, LSM8, PRPF3, PRPF31, PRPF4, PRPF6, PRPF8, RBM42, SART1, SNRNP200, SNRNP27, SNRNP40, SNU13, TXNL4A, USP39.
PPIH is functionally linked, without direction, to [shared input] CCAR1, DNAJC8, HTATSF1, PPP1R8, SUGP1.